Organism: Homo sapiens
Assembly: Homotetramer

Components:
KCNJ13 (Inward rectifier potassium channel 13, UniProt O60928), 4 copies

Ligands: CHEBI:29103
Disease: Snowflake vitreoretinal degeneration (SVD; [MIM:193230]): KCNJ13 variants are implicated in the developmental and progressive hereditary eye disorder that affects multiple tissues within the eye. Diagnostic features of SVD include fibrillar degeneration of the vitreous humor, early-onset cataract, minute crystalline deposits in the neurosensory retina, and retinal detachment.; Leber congenital amaurosis 16 (LCA16, [MIM:614186]): KCNJ13 variants associated with severe dystrophy of the retina, typically becoming evident in the first years of life. Visual function is usually poor and often accompanied by nystagmus, sluggish or near-absent pupillary responses, photophobia, high hyperopia and keratoconus.
Rhea reactions: RHEA:29463
Evidence: biological system reconstruction evidence based on inference from background scientific knowledge used in manual assertion (ECO:0005547)
References: PMID 21763485, PMID 18179896, PMID 9620703, PMID 9738472

Complex: Inward rectifier potassium channel 13 complex
Complex Portal accession: CPX-26734
Also called: IRK13 complex; Kir7.1 complex

Inward rectifier potassium channel that mediates potassium ion flux across the plasma membrane. Contributes to the maintenance of membrane potential and potassium homeostasis, particularly in epithelial and retinal cells. Displays weak inward rectification, low single-channel conductance, and reduced sensitivity to classical inward rectifier blockers compared with other Kir channels. Plays an essential role in epithelial potassium recycling and in maintaining the ionic environment of the retina; loss of channel function disrupts retinal physiology and leads to inherited retinal degenerative disorders. Throught to be particularly abundant in the Purkinje cell layer of the cerebellum and pyramidal cells of the hippocampus.

Properties: Homotetramer consisting of an alpha-helical integral membrane domain and a cytoplasmic domain composed predominantly of beta-sheets. Each subunit contains two transmembrane helices (M1 and M2), a pore-forming loop (H5), and cytosolic N- and C-terminal regions. The C-terminal region is required for correct targeting of KCNJ13 to the apical membrane of epithelial cells.

Gene Ontology: monoatomic ion channel complex (GO:0034702); inward rectifier potassium channel activity (GO:0005242); voltage-gated chloride channel activity (GO:0005247); plasma membrane (GO:0005886); intracellular potassium ion homeostasis (GO:0030007)